Pathway: lipoprotein biosynthesis (signal peptide cleavage)
Organism: Leptospira interrogans serogroup Icterohaemorrhagiae serovar Lai (strain 56601)

Class: Protein modification

Member: Lipoprotein signal peptidase, gene lspA (LA_1336), UniProt Q8F6H0, EC 3.4.23.36
  Release of signal peptides from bacterial membrane prolipoproteins. Hydrolyzes -Xaa-Yaa-Zaa-|-(S,diacylglyceryl)Cys-, in which Xaa is hydrophobic (preferably Leu), and Yaa (Ala or Ser) and Zaa (Gly or Ala) have small, neutral side chains.
  Location: Cell inner membrane; Multi-pass membrane protein
  Function: This protein specifically catalyzes the removal of signal peptides from prolipoproteins.
  Evidence for the pathway: by sequence model
